Organism: Homo sapiens

Regulation collected from pathway and interaction resources:
- AR (Androgen receptor) regulates transcription of [this gene product] [HTRIdb; PMID 20610535]
- Binding partners, no direction known: [this gene product] [HINT, HPRD; PMID 12445460, 12804766, 16004603]; ANXA11 [HINT, HPRD, Lit-BM-17, SPIKE; PMID 11883939, 12445460, 20691033, 18256029]; ANXA7 [Lit-BM-17, SPIKE; PMID 12445460, 20691033, 18256029]; PDCD6IP [BioGRID, HINT, Lit-BM-17; PMID 18256029, 16004603, 17174262, 19520058, 20691033]; PEF1 [HINT, HPRD; PMID 12445460, 12804766]

Intercellular roles and location: intracellular, peripheral, transmembrane

Target: ALG2
Identifier: Q9H553
Protein name: Alpha-1,3/1,6-mannosyltransferase ALG2